# COLLAGEN
Organism: Homo sapiens
Source: CellChatDB complex, pathway

Members (21):
- CD44, COL1A1, COL1A2, COL2A1, COL4A1, COL4A2, COL4A3, COL4A4, COL4A5, COL4A6, COL6A1, COL6A2, COL6A3, COL6A5, COL6A6, COL9A1, COL9A2, COL9A3, GP6, SDC1, SDC4